# 5,5'-dehydrodivanillate O-demethylase ferredoxin reductase subunit
KEGG ortholog K24245
Symbol: ligXd
EC: 1.18.1.-

## Reactions catalysed
5,5'-Dehydrodivanillate + Oxygen + NADPH + H+ <=> 2,2',3-Trihydroxy-3'-methoxy-5,5'-dicarboxybiphenyl + NADP+ + H2O + Formaldehyde (R09275)

## Pathways
Aminobenzoate degradation (map00627)
Microbial metabolism in diverse environments (map01120)

## Cross-references
COG: COG0446

## References
Yoshikata T et al. Three-Component O-Demethylase System Essential for Catabolism of a Lignin-Derived Biphenyl Compound in Sphingobium sp. Strain SYK-6. Appl Environ Microbiol 80:7142-53 (2014) PMID:25217011
